Curated chemical-gene interactions, Comparative Toxicogenomics Database
Organism: Homo sapiens

The compound analog results in increased expression of mRNA:
- GPX2 (PMID 20868228)

The compound analog results in increased expression of protein:
- GPX2 (PMID 20868228)

The compound analog affects the localization of protein:
- NFE2L2 (PMID 20868228)

The compound analog results in increased activity of protein:
- NQO1 (PMID 20868228)

Interactions in context:
- Benzo(a)pyrene inhibits the reaction [the compound results in increased expression of GPX2 mRNA] (PMID 20868228)
- glucobrassicin analog inhibits the reaction [the compound analog results in increased expression of GPX2 mRNA] (PMID 20868228)
- glucobrassicin analog inhibits the reaction [the compound results in increased activity of NQO1 protein] (PMID 20868228)

Compound: glucoraphanin (MeSH C119494)
